# pseudouridine 5'-phosphate(2-)
Type: small molecule
Organism: Homo sapiens
Identifier: CHEBI:58380

Targets:
1. pseudouridine 5'-phosphate(2-) (small molecule) up-regulates the quantity of pseudouridine (small molecule) as its precursor. PMID 20722631